Pathway figure: BCAT1 Activates PI3K/AKT/mTOR Pathway and Contributes to the Angiogenesis and Tumorigenicity of Gastric Cancer
Paper: BCAT1 Activates PI3K/AKT/mTOR Pathway and Contributes to the Angiogenesis and Tumorigenicity of Gastric Cancer. Xiong Shu, et al. Front Cell Dev Biol. 2021;9:659260. PMC8215359, F6
Possible Homo sapiens genes, matched automatically to the figure's text: BCAT1, PIK3CA, PIK3CB, PIK3CD, PIK3CG, PIK3R3, PIK3R4, PIK3R5, PIK3R6, PIK3R1, PIK3R2, AKT1, AKT2, AKT3, MTOR, RPTOR, PECAM1, CD44, VEGFA, VEGFB, VEGFC, VEGFD, PGF

Caption: Proposed model for the role of BCAT1/PI3K/AKT/mTOR axis in regulating GC angiogenesis and tumorigenicity.
